Reaction: H+ + L-2,3-Dihydrodipicolinate + Reduced 3-acetylpyridine adenine dinucleotide phosphate <-> 2,3,4,5-Tetrahydrodipicolinate + 3-Acetylpyridine adenine dinucleotide phosphate (SABIO-RK)

Escherichia coli: 4-hydroxy-tetrahydrodipicolinate reductase (EC 1.17.1.8), dapB (P04036). Source: Expression, purification, and characterization of Escherichia coli dihydrodipicolinate reductase (PMID 7893644).
  Reduced 3-acetylpyridine adenine dinucleotide phosphate + H+ + L-2,3-Dihydrodipicolinate => 2,3,4,5-Tetrahydrodipicolinate + 3-Acetylpyridine adenine dinucleotide phosphate; recombinant; pH 7.8, 25 °C; Km(Reduced 3-acetylpyridine adenine dinucleotide phosphate) 4e-06 ± 2e-06 M